CX3CR1: innate immunity interactions
Curated in InnateDB. Organism: Homo sapiens.

- CCL26 physically associates with CX3CR1 (physical association). competition binding, precursor B cell, PMID 20974991